Organism: Chromobacterium violaceum (strain ATCC 12472 / DSM 30191 / JCM 1249 / CCUG 213 / NBRC 12614 / NCIMB 9131 / NCTC 9757 / MK)

Sub-pathway: lipid IV(A) from (3R)-3-hydroxytetradecanoyl-[acyl-carrier-protein] and UDP-N-acetyl-alpha-D-glucosamine
Step 2 of 6: UDP-3-O-acyl-N-acetylglucosamine deacetylase, gene lpxC (CV_4337), UniProt Q7NQ05, EC 3.5.1.108
  a UDP-3-O-[(3R)-3-hydroxyacyl]-N-acetyl-alpha-D-glucosamine + H2O = a UDP-3-O-[(3R)-3-hydroxyacyl]-alpha-D-glucosamine + acetate [RHEA:67816]
  Cofactors: Zn(2+)
  Evidence for the pathway: by sequence model
Step 4 of 6: UDP-2,3-diacylglucosamine hydrolase, gene lpxH (CV_3186), UniProt Q7NT75, EC 3.6.1.54
  UDP-2-N,3-O-bis[(3R)-3-hydroxytetradecanoyl]-alpha-D-glucosamine + H2O = 2-N,3-O-bis[(3R)-3-hydroxytetradecanoyl]-alpha-D-glucosaminyl 1-phosphate + UMP + 2 H(+) [RHEA:25213]
  Cofactors: Mn(2+)
  Location: Cell inner membrane; Peripheral membrane protein; Cytoplasmic side
  Function: Hydrolyzes the pyrophosphate bond of UDP-2,3-diacylglucosamine to yield 2,3-diacylglucosamine 1-phosphate (lipid X) and UMP by catalyzing the attack of water at the alpha-P atom. Involved in the biosynthesis of lipid A, a phosphorylated glycolipid that anchors the lipopolysaccharide to the outer membrane of the cell.
  Evidence for the pathway: by sequence model
Step 6 of 6: Tetraacyldisaccharide 4'-kinase, gene lpxK (CV_3346), UniProt Q7NSS4, EC 2.7.1.130
  a lipid A disaccharide + ATP = a lipid IVA + ADP + H(+) [RHEA:67840]
  Function: Transfers the gamma-phosphate of ATP to the 4'-position of a tetraacyldisaccharide 1-phosphate intermediate (termed DS-1-P) to form tetraacyldisaccharide 1,4'-bis-phosphate (lipid IVA).
  Evidence for the pathway: by sequence model

Pathway: lipid IV(A) biosynthesis (glycolipid biosynthesis) in Chromobacterium violaceum (strain ATCC 12472 / DSM 30191 / JCM 1249 / CCUG 213 / NBRC 12614 / NCIMB 9131 / NCTC 9757 / MK).
